D-tagatose 6-phosphate degradation in Staphylococcus aureus (strain MSSA476)

Class: Carbohydrate metabolism

Sub-pathway: D-glyceraldehyde 3-phosphate and glycerone phosphate from D-tagatose 6-phosphate
Step 1 of 2: Tagatose-6-phosphate kinase, gene lacC (SAS2094), UniProt Q6G7C1, EC 2.7.1.144
  D-tagatofuranose 6-phosphate + ATP = D-tagatofuranose 1,6-bisphosphate + ADP + H(+) [RHEA:12420]
  Evidence for the pathway: by sequence model
Step 2 of 2: Tagatose 1,6-diphosphate aldolase, gene lacD (SAS2093), UniProt Q6G7C2, EC 4.1.2.40
  D-tagatofuranose 1,6-bisphosphate = D-glyceraldehyde 3-phosphate + dihydroxyacetone phosphate [RHEA:22948]
  Evidence for the pathway: by sequence model
